# MAFG (MAF bZIP transcription factor G)

Organism: Homo sapiens
Source: TRRUST v2
Content: regulatory links found by sentence-based text mining and checked by hand

Targets, direction not stated (2):
- NQO1 (NAD(P)H quinone dehydrogenase 1): PMID 11013233
- MLH1 (mutL homolog 1): PMID 25219500
